00380 - Tryptophan metabolism in Parageobacillus thermoglucosidasius
Subsystem of Parageobacillus thermoglucosidasius NCIMB 11955 genome-scale model (BioModels BIOMD0000001084), a genome-scale metabolic model of Parageobacillus thermoglucosidasius. It holds 30 reactions and 26 genes.

1. hydrogen-peroxide:hydrogen-peroxide oxidoreductase (CAT), EC 1.11.1.21, 1.11.1.6
   2 H2O2 -> 2 Water + Oxygen  (cytosol)
   Genes: RTMO03052 or RTMO04279 or RTMO03053
   Rhea 20309; KEGG R00009; MetaNetX MNXR96455

2. L-Aspartic acid:oxygen oxidoreductase (deaminating) (ASPO1), EC 1.4.3.2, 1.4.3.16
   Water + L-Aspartate + Oxygen -> Ammonium + H2O2 + Oxaloacetate  (cytosol)
   Genes: RTMO03769
   Rhea 19025; KEGG R00357; MetaNetX MNXR96088

3. Acetaldehyde:NAD+ oxidoreductase (ALDD2x), EC 1.2.1.3
   Water + NAD+ + Acetaldehyde -> Acetate + NADH + 2 H+  (cytosol)
   Genes: RTMO02613 or RTMO03923 or RTMO02577 or RTMO02625 or RTMO03151 or RTMO00551 or RTMO01884
   Rhea 25294; KEGG R00710; MetaNetX MNXR95749

4. acetyl-CoA:propanoyl-CoA 2-C-acetyltransferase (ACACT10m), EC 2.3.1.9, 2.3.1.16
   CoA + 2-Methylacetoacetyl-CoA -> Acetyl-CoA + Propanoyl-CoA  (cytosol)
   Genes: RTMO00176 or RTMO02611 or RTMO02305 or RTMO03780 or RTMO01628
   Rhea 30719; KEGG R00927; MetaNetX MNXR95195

5. Acetyl-CoA:acetyl-CoA C-acetyltransferase (ACACT1), EC 2.3.1.9
   2 Acetyl-CoA + H+ <-> CoA + Acetoacetyl-CoA  (cytosol)
   Genes: RTMO01628 or RTMO00176
   Rhea 21036; KEGG R00238; MetaNetX MNXR95194

6. (S)-3-Hydroxybutanoyl-CoA:NAD+ oxidoreductase (HACD1), EC 1.1.1.35
   NAD+ + (S)-3-Hydroxybutanoyl-CoA <-> Acetoacetyl-CoA + NADH + H+  (cytosol)
   Genes: RTMO02306
   Rhea 30799; KEGG R01975; MetaNetX MNXR100541

7. butanoyl-CoA:acetyl-CoA C-butanoyltransferase (ACACT2), EC 2.3.1.9, 2.3.1.16
   Butanoyl-CoA + Acetyl-CoA <-> CoA + 3-Oxohexanoyl-CoA  (cytosol)
   Genes: RTMO02611 or RTMO00176 or RTMO02305 or RTMO01628 or RTMO03780
   Rhea 31111; KEGG R01177; MetaNetX MNXR95196

8. (S)-hydroxyhexanoyl-CoA:NAD+ oxidoreductase (HACD2), EC 1.1.1.35, 1.1.1.211
   (S)-Hydroxyhexanoyl-CoA + NAD+ <-> 3-Oxohexanoyl-CoA + NADH + H+  (cytosol)
   Genes: RTMO02306
   Rhea 31143; KEGG R04748; MetaNetX MNXR100543

9. D-Glyceraldehyde:NAD+ oxidoreductase (GLYALDDr), EC 1.2.1.3
   Water + NAD+ + D-Glyceraldehyde <-> D-Glycerate + NADH + 2 H+  (cytosol)
   Genes: RTMO02625 or RTMO02613 or RTMO01884 or RTMO03151 or RTMO00551 or RTMO03923 or RTMO02577
   Rhea 30783; KEGG R01752; MetaNetX MNXR100310

10. 4-Aminobutyraldehyde:NAD+ oxidoreductase (4ABUTD), EC 1.2.1.3
   Water + 4-Aminobutanal + NADP+ -> 4-Aminobutanoate + NADPH + 2 H+  (cytosol)
   Genes: RTMO03923 or RTMO02577 or RTMO02613 or RTMO03151 or RTMO02625 or RTMO01884 or RTMO00551
   Rhea 30803; KEGG R01986; MetaNetX MNXR94991

11. dihydrolipoylprotein:NAD+ oxidoreductase (GCCc), EC 1.8.1.4
   Dihydrolipoylprotein + NAD+ -> Lipoylprotein + NADH + H+  (cytosol)
   Genes: RTMO00135 or RTMO01152 or RTMO00827
   Rhea 15045; KEGG R03815; MetaNetX MNXR100069

12. (S)-Methylmalonate semialdehyde:NAD+ oxidoreductase (ALDH), EC 1.2.1.3
   Water + (S)-Methylmalonate semialdehyde + NAD+ -> Methylmalonate + NADH + H+  (cytosol)
   Genes: RTMO03151 or RTMO00551 or RTMO03923 or RTMO02577 or RTMO02625 or RTMO02613 or RTMO01884
   Rhea 31043; KEGG R03869; MetaNetX MNXR95762

13. (S)-3-Hydroxydodecanoyl-CoA hydro-lyase (ECOAH5), EC 4.2.1.17, 4.2.1.74
   (S)-3-Hydroxydodecanoyl-CoA <-> Water + 2-trans-Dodecenoyl-CoA  (cytosol)
   Genes: RTMO02614 or RTMO02615 or RTMO02306 or RTMO01440
   Rhea 31075; KEGG R04170; MetaNetX MNXR97890

14. (2S,3S)-3-Hydroxy-2-methylbutanoyl-CoA hydro-liase (ECOAH9ir), EC 4.2.1.17
   (2S,3S)-3-Hydroxy-2-methylbutanoyl-CoA -> Water + 2-Methylbut-2-enoyl-CoA  (cytosol)
   Genes: RTMO02614 or RTMO02615 or RTMO02306 or RTMO01440
   Rhea 31119; KEGG R04204; MetaNetX MNXR97894

15. (S)-3-Hydroxyhexadecanoyl-CoA:NAD+ oxidoreductase (HACD7), EC 1.1.1.35, 1.1.1.211
   (S)-3-Hydroxyhexadecanoyl-CoA + NAD+ <-> 3-Oxopalmitoyl-CoA + NADH + H+  (cytosol)
   Genes: RTMO02306
   Rhea 31159; KEGG R04737; MetaNetX MNXR100548

16. (S)-3-Hydroxyhexadecanoyl-CoA hydro-lyase (ECOAH7), EC 4.2.1.17, 4.2.1.74
   (S)-3-Hydroxyhexadecanoyl-CoA <-> Water + trans-Hexadec-2-enoyl-CoA  (cytosol)
   Genes: RTMO01440 or RTMO02306 or RTMO02614 or RTMO02615
   Rhea 31163; KEGG R04738; MetaNetX MNXR97892

17. (S)-3-Hydroxytetradecanoyl-CoA:NAD+ oxidoreductase (HACD6), EC 1.1.1.35, 1.1.1.211
   (S)-3-Hydroxytetradecanoyl-CoA + NAD+ <-> 3-Oxotetradecanoyl-CoA + NADH + H+  (cytosol)
   Genes: RTMO02306
   Rhea 31167; KEGG R04739; MetaNetX MNXR100547

18. (S)-3-Hydroxytetradecanoyl-CoA hydro-lyase (ECOAH6), EC 4.2.1.17, 4.2.1.74
   (S)-3-Hydroxytetradecanoyl-CoA <-> Water + trans-Tetradec-2-enoyl-CoA  (cytosol)
   Genes: RTMO02614 or RTMO01440 or RTMO02306 or RTMO02615
   Rhea 31171; KEGG R04740; MetaNetX MNXR97891

19. (S)-3-hydroxydodecanoyl-CoA:NAD+ oxidoreductase (HACD5), EC 1.1.1.35, 1.1.1.211
   (S)-3-Hydroxydodecanoyl-CoA + NAD+ <-> 3-Oxododecanoyl-CoA + NADH + H+  (cytosol)
   Genes: RTMO02306
   Rhea 31179; KEGG R04741; MetaNetX MNXR100546

20. (S)-hydroxydecanoyl-CoA:NAD+ oxidoreductase (HACD4), EC 1.1.1.35, 1.1.1.211
   (S)-Hydroxydecanoyl-CoA + NAD+ <-> 3-Oxodecanoyl-CoA + NADH + H+  (cytosol)
   Genes: RTMO02306
   Rhea 31187; KEGG R04743; MetaNetX MNXR100545

21. (S)-Hydroxydecanoyl-CoA hydro-lyase (ECOAH4), EC 4.2.1.17, 4.2.1.74
   (S)-Hydroxydecanoyl-CoA + 3 H+ <-> trans-Dec-2-enoyl-CoA + Water  (cytosol)
   Genes: RTMO02306 or RTMO01440 or RTMO02614 or RTMO02615
   Rhea 31191; KEGG R04744; MetaNetX MNXR97889

22. (S)-hydroxyoctanoyl-CoA:NAD+ oxidoreductase (HACD3), EC 1.1.1.35, 1.1.1.211
   (S)-Hydroxyoctanoyl-CoA + NAD+ <-> 3-Oxooctanoyl-CoA + NADH + H+  (cytosol)
   Genes: RTMO02306
   Rhea 31195; KEGG R04745; MetaNetX MNXR100544

23. (S)-Hydroxyoctanoyl-CoA hydro-lyase (ECOAH3), EC 4.2.1.17, 4.2.1.74
   (S)-Hydroxyoctanoyl-CoA <-> Water + trans-Oct-2-enoyl-CoA  (cytosol)
   Genes: RTMO02614 or RTMO02306 or RTMO02615 or RTMO01440
   Rhea 31199; KEGG R04746; MetaNetX MNXR97888

24. (S)-Hydroxyhexanoyl-CoA hydro-lyase (ECOAH2), EC 4.2.1.17, 4.2.1.74
   (S)-Hydroxyhexanoyl-CoA <-> Water + trans-Hex-2-enoyl-CoA  (cytosol)
   Genes: RTMO01440 or RTMO02614 or RTMO02306 or RTMO02615
   Rhea 30547; KEGG R04749; MetaNetX MNXR97886

25. (S)-3-hydroxybutanoyl-CoA hydro-lyase (ECOAH1), EC 4.2.1.17
   (S)-3-Hydroxybutanoyl-CoA <-> Water + Crotonoyl-CoA  (cytosol)
   Genes: RTMO05997
   KEGG R03026

26. enoyl-CoA hydratase (HBCOAH), EC 4.2.1.17
   Water + Crotonoyl-CoA + 3 H+ -> 3-Hydroxybutanoyl-CoA  (cytosol)
   Genes: RTMO02614 or RTMO01440 or RTMO02615 or RTMO02306
   KEGG R05595; MetaNetX MNXR109706

27. oxoglutarate dehydrogenase (succinyl-transferring) (AKGDEHY), EC 1.2.4.2
   2-Oxoglutarate + Thiamine diphosphate + H+ -> 3-Carboxy-1-hydroxypropyl-ThPP + CO2  (cytosol)
   Genes: RTMO00874
   KEGG R00621; MetaNetX MNXR105310

28. oxoglutarate dehydrogenase (succinyl-transferring) (HC01435R), EC 1.2.4.2
   Enzyme N6-(lipoyl)lysine + 3-Carboxy-1-hydroxypropyl-ThPP + H+ <-> S-Succinyldihydrolipoamide-E + Thiamine diphosphate  (cytosol)
   Genes: RTMO00874
   KEGG R03316; MetaNetX MNXR108089

29. succinyl-CoA:enzyme N6-(dihydrolipoyl)lysine S-succinyltransferase (SCENLAT), EC 2.3.1.61
   S-Succinyldihydrolipoamide-E + CoA <-> Dihydrolipoamide-E + Succinyl-CoA + H+  (cytosol)
   Genes: RTMO00873
   Rhea 15213; KEGG R02570; MetaNetX MNXR107585

30. enzyme N6-(dihydrolipoyl)lysine:NAD+ oxidoreductase (EN6LYOR), EC 1.8.1.4
   Dihydrolipoamide-E + NAD+ <-> Enzyme N6-(lipoyl)lysine + NADH + H+  (cytosol)
   Genes: RTMO00135 or RTMO00827 or RTMO01152
   Rhea 15045; KEGG R07618; MetaNetX MNXR111220

Genes: RTMO03052, RTMO04279, RTMO03053, RTMO01628, RTMO00176, RTMO03769, RTMO00874, RTMO02613, RTMO03923, RTMO02577, RTMO02625, RTMO03151, RTMO00551, RTMO01884, RTMO02611, RTMO02305, RTMO03780, RTMO02306, RTMO00873, RTMO00135, RTMO01152, RTMO00827, RTMO02614, RTMO02615, RTMO01440, RTMO05997